Compound: N-Acetyl-D-galactosaminyl-(N-acetylneuraminyl)-D-galactosyl-D-glucosylceramide
KEGG compound C04884
Also called: GM2; Tay-Sachs ganglioside; N-Acetyl-D-galactosaminyl-(N-acetylneuraminyl)-D-galactosyl-1,4-beta-D-glucosyl-N-acylsphingosine; GalNAc-beta1->4(Neu5Ac-alpha2->3)Gal-beta1->4Glc-beta1->1'Cer

Properties:
  Formula: C50H86N3O26R

Reactions:
  UDP-N-acetyl-D-galactosamine + GM3 <=> UDP + N-Acetyl-D-galactosaminyl-(N-acetylneuraminyl)-D-galactosyl-D-glucosylceramide (R04584, EC 2.4.1.92)
  N-Acetyl-D-galactosaminyl-(N-acetylneuraminyl)-D-galactosyl-D-glucosylceramide + H2O <=> GM3 + N-Acetyl-D-galactosamine (R04586, EC 3.2.1.52)
  CMP-N-acetylneuraminate + GA2 <=> CMP + N-Acetyl-D-galactosaminyl-(N-acetylneuraminyl)-D-galactosyl-D-glucosylceramide (R04630, EC 2.4.3.9)
  UDP-alpha-D-galactose + N-Acetyl-D-galactosaminyl-(N-acetylneuraminyl)-D-galactosyl-D-glucosylceramide <=> UDP + D-Galactosyl-N-acetyl-D-galactosaminyl-(N-acetylneuraminyl)-D-galactosyl-D-glucosylceramide (R04631, EC 2.4.1.62)
  CMP-N-acetylneuraminate + N-Acetyl-D-galactosaminyl-(N-acetylneuraminyl)-D-galactosyl-D-glucosylceramide <=> CMP + GD2 (R04632, EC 2.4.3.8)
  D-Galactosyl-N-acetyl-D-galactosaminyl-(N-acetylneuraminyl)-D-galactosyl-D-glucosylceramide + H2O <=> N-Acetyl-D-galactosaminyl-(N-acetylneuraminyl)-D-galactosyl-D-glucosylceramide + D-Galactose (R04633, EC 3.2.1.23)
  N-Acetyl-D-galactosaminyl-(N-acetylneuraminyl)-D-galactosyl-D-glucosylceramide + H2O <=> GA2 + N-Acetylneuraminate (R04634, EC 3.2.1.18)

Pathways:
  Sphingolipid metabolism (map00600)

Networks:
  Sphingolipid degradation (nt06014)

Classification:
  Compounds with biological roles > Lipids > Glycolipids > Glycosphingolipids

Comment:
  Generic compound in reaction hierarchy
  Same as: G00109

Cross-references:
  PubChem: 7436
